zAsp(Ome)-Arg-His-Asp(Ome)-fluoromethyl ketone
Mus musculus, Comparative Toxicogenomics Database, MeSH C487701

Interactions in context:
- zAsp(Ome)-Arg-His-Asp(Ome)-fluoromethyl ketone inhibits the reaction [[Butylated Hydroxytoluene co-treated with Oxygen] results in increased cleavage of CASP3 protein] (PMID 16272459)
